MNXR182535: RXN0-1683.ce.maizeexp.HYALURONATE_HYALURONATE

Reaction: beta-D-GlcpNAc-(1->4)-beta-D-GlcpA [side 1] = beta-D-GlcpNAc-(1->4)-beta-D-GlcpA [side 2]
Mass and charge balanced. Transport between compartments.
Compounds:
- beta-D-GlcpNAc-(1->4)-beta-D-GlcpA (MNXM731994; chebi:150712), C14H23NO12, charge 0, SMILES CC(=O)N[C@H]1[C@H](O[C@H]2[C@H](O)[C@@H](O)[C@H](O)O[C@@H]2C(=O)O)O[C@H](CO)[C@@H](O)[C@@H]1O

The same reaction in each source database:
- ModelSEED rxn38518 (RXN0-1683.ce.maizeexp.HYALURONATE_HYALURONATE): Hyaluronate [outside] = Hyaluronate [inside]
